Automatic matches of the figure's words to Homo sapiens gene names (unchecked): CDH1, CTNNB1, APC

Caption: Canonical Wnt signaling pathway (reproduced with permission from[]). the WNT pathway consist of two states, one referred to as “off” state where the small lipid modified Wnt protein does not bind to frizzled receptors (A), the other refereed as to “on state” when Wnt binds to frizzled (B). In the off state a large destruction complex is formed by the APC, Axin and GSk3β proteins. This complex binds to free β-catenin, phosphorylates it, thus triggering its degradation and preventing it from entering the nucleus. In the on-state dishevelled is activated, inhibits the formation of the destruction complex and leads to an abundance of cytoplasmic β-catenin, some of which enters the nucleus, binds with TCF, leading to cell proliferation.
Paper: Changes in cellular mechanical properties during onset or progression of colorectal cancer. Gabriele Ciasca, et al. World J Gastroenterol. 2016 Aug 28;22(32):7203-7214. PMC4997642, F1
Pathway figure: Canonical Wnt signaling pathway (reproduced with permission from[])
